Reaction: 4-hydroxymandelonitrile hydroxybenzaldehyde-lyase
KEGG reaction R02676

## Equation
(S)-4-Hydroxymandelonitrile <=> Hydrogen cyanide + 4-Hydroxybenzaldehyde

## Compounds
4-Hydroxybenzaldehyde (C00633, C7H6O2)
Hydrogen cyanide (C01326, CHN)
(S)-4-Hydroxymandelonitrile (C03742, C8H7NO2)

## Substrate-product pairs
4-Hydroxybenzaldehyde / (S)-4-Hydroxymandelonitrile (RC00597)
Hydrogen cyanide / (S)-4-Hydroxymandelonitrile (RC00598)

## Pathways
Cyanoamino acid metabolism (map00460)
Metabolic pathways (map01100)
Biosynthesis of secondary metabolites (map01110)

## Enzymes
hydroxymandelonitrile lyase (EC 4.1.2.11)

## Orthologs
hydroxymandelonitrile lyase (K08249)

## Cross-references
RHEA: 15980
